Crosstalk between canonical and non-canonical Wnt, Hippo and Notch signalling pathways
Identifying key regulators of the intestinal stem cell niche. Carrie A. Duckworth. Biochem Soc Trans. 2021 Nov 1;49(5):2163-2176. PMC8589435, F4

Non-canonical Wnt (eg Wnt 5a) bridges frizzled receptors with Ror to activate Rho kinase that prevents Lats1/2 inhibition of Yap1 resulting in the suppression of β-catenin nuclear translocation and canonical Wnt pathway inhibition. Hippo signalling is modulated by G protein coupled receptors (GPCR), receptor tyrosine kinases (RTK) and by cell-cell adhesion. When Hippo signalling is active, cytosolic Yap1 is also high and inhibits β-catenin translocation. When Hippo signalling is supressed, Yap1 can translocate to the nucleus and binds to TEAD transcription factors which results in the production of non-canonical Wnt 5a, Bmp4 and Dkk1 and also stimulates the nuclear translocation of β-catenin, thus activating canonical Wnt signalling. Nuclear Yap1 also stimulates the activation of Notch signalling by promoting the cleavage of the Notch intracellular domain (NICD) which can bind the CSL transcription factor in the nucleus resulting in production of Hes1. Hes1 represses Atoh1 and modulates whether cells become secretory or absorptive populations.

Text mining of the figure suggests these Homo sapiens genes: WNT3A, FZD7, LRP6, RHO, LGR5, AXIN2, MST1, YAP1, LATS1, BMP4, DKK1, HES1, ATOH1
